Text mining of the figure suggests these Homo sapiens genes: SLC12A7, POLE, DCPS, CDC5L

Caption: Cell cycle-dependent localization of septin-associated protein kinases. (A) Components of the septin-monitoring morphogenesis checkpoint localize to the septin collar at G2 where they promote Swe1 degradation, and thus full activation of cyclin B-bound Cdk1 and M phase entry. At anaphase of mitosis, the APC protein-ubiquitin ligase terminates this pathway by degrading its pivotal component, the protein kinase Hsl1. At this point in the cell cycle, the protein kinases of the MEN are located at the spindle pole bodies (SPBs) and Kin4, the protein kinase central to the spindle position checkpoint, is localized to the mother cell cortex. Kin4 and the MEN components act in concert to delay mitotic exit until one spindle pole body has been properly segregated into the daughter bud. (B) Upon execution of anaphase, spindle elongation, SPB segregation, and initiation of mitotic exit, the MEN components relocalize to the septin rings, where these protein kinases phosphorylate targets that help promote cytokinesis. Gin4 remains septin collar-associated from G1 through cytokinesis.
Paper: Septin-Associated Protein Kinases in the Yeast Saccharomyces cerevisiae. Adam M. Perez, et al. Front Cell Dev Biol. 2016;4:119. PMC5088441, F2
Pathway figure: Cell cycle-dependent localization of septin-associated protein kinases
